# KEGG_PANTOTHENATE_AND_COA_BIOSYNTHESIS

Organism: Arabidopsis thaliana
Source: PlantGSEA

Pantothenate and CoA biosynthesis

NA

Genes (15):
ADCL, AT1G50110, AT3G23940, AT3G58610, ATBCAT-5, ATCOAE, BCAT-2, BCAT3, BCAT4, BCAT7, BETA-UP, CSR1, HAL3A, PANC, PYD2

Authors: Liming Lai and Xijin Ge
Collection: KEGG
